EC 4.1.2.10: (R)-mandelonitrile lyase (BRENDA) (part 1 of 5)
Reaction: (R)-mandelonitrile = cyanide + benzaldehyde
Class: Lyases > Carbon-carbon lyases > Aldehyde-lyases
Synonyms: Oxynitrilase, Hydroxynitrile lyase, HNL, (R)-Oxynitrilase, D-Hydroxynitrile lyase, (R)-Mandelonitrile lyase, PhaMDL, (R)-(+)-Mandelonitrile lyase, MDL, D-Oxynitrilase, Lyase, mandelonitrile, D-alpha-hydroxynitrile lyase, PaHNL, PaHNL1, FAD-HNL, hydroynitrile lyase, (R)-hydroxynitrile lyase, mandelonitrile lyase, almond oxynitrilase, R-hydroxynitrile lyase, HNL1, Mdl1, (R)-HNL, PmHNL, PaHNL5, EjHNL, R-selective hydroxynitrile lyase, (R)-PeHNL, R-selective HNL, AtHNL, PaMDL, (R)-HNL5, (R)-selective HNL, HNL2, R-HNL, cupin 2 domain-containing protein, cupin 2 conserved barrel domain protein, AciX9_0562, HNL4, HNL5, NdHNL, DtHNL1, APHNL, ParsHNL
KEGG pathways: Biosynthesis of secondary metabolites; Cyanoamino acid metabolism
MetaCyc pathways: amygdalin and prunasin degradation; lotaustralin degradation; neolinustatin bioactivation; vicianin bioactivation

Protein in Prunus dulcis: MDL1 (O24243) [Wajant 1995, Dreveny 2001, Dreveny 2009, Willeman 2002, Pavkov-Keller 2016]; studied in [Lauble 1994, Willeman 2000, de Gonzalo 2002, Dreveny 2002, Bianchi 2001, Weis 2004, van Langen 2005, Gaisberger 2004, Kobler 2004, Liu 2008, Pscheidt 2008, Fechter 2007, Roda 1999, Yildirim 2014a, Zheng 2017, Alagoez 2015, Yildirim 2014b]; MDL1 (O24243) (Batsch) [Suelves 1998]
Reaction and mechanism in Prunus dulcis: (R)-mandelonitrile = cyanide + benzaldehyde (based on the binding geometry, a reaction mechanism is proposed that involves one of the two conserved active site histidine residues acting as a general base abstracting the proton from the cyanohydrin hydroxyl group. Site-directed mutagenesis shows that both active site histidines are required for the reaction to occur) [Dreveny 2009]
Natural substrates and products in Prunus dulcis: (R)-mandelonitrile <=> cyanide + benzaldehyde [Dreveny 2002]; cyanide + benzaldehyde -> (R)-mandelonitrile [Liu 2008, Fechter 2007]; (R)-mandelonitrile <=> cyanide + benzaldehyde (in a large number of plant species hydroxynitrile lyases catalyzes the decomposition of cyanohydrins in order to generate hydrogen cyanide upon tissue damage. Hydrogen cyanide serves as a deterrent against herbivores and fungi) [Dreveny 2009]; (R)-mandelonitrile -> cyanide + benzaldehyde [Suelves 1998]
Substrates and products in Prunus dulcis: cyanide + benzaldehyde -> (R)-mandelonitrile (product: 99% yield, 99% enantiomeric excess) [Wajant 1995]; cyanide + butanal -> (2R)-2-hydroxypentanenitrile (product: 100% yield, 90% enantiomeric excess) [Wajant 1995]; cyanide + pentan-2-one -> (2R)-2-hydroxy-2-methylpentanenitrile [Wajant 1995]; cyanide + thiophene-2-carbaldehyde -> (2R)-hydroxy(thiophen-2-yl)ethanenitrile (product: 48% yield, 87% enantiomeric excess) [Wajant 1995]; cyanide + benzaldehyde -> (R)-mandelonitrile [Willeman 2000, Dreveny 2009]; cyanide + 4-hydroxybutanal -> (R)-2,5-dihydroxypentanenitrile (by varying the different reaction parameters it is possible to reduce the extension of the undesirable non-enzymatic competing reactions and optimize the optical purity of the cyanohydrin product. Best results are obtained at 15°C) [de Gonzalo 2002]; cyanide + 5-hydroxypentanal -> (R)-2,6-dihydroxyhexanenitrile (by varying the different reaction parameters it is possible to reduce the extension of the undesirable non-enzymatic competing reaction and optimize the optical purity of the cyanohydrin product. Best results are obtained at 15°C) [de Gonzalo 2002]; (R)-mandelonitrile <=> cyanide + benzaldehyde (modeling studies provide insights into the mechanism of cyanogenesis) [Dreveny 2002]; cyanide + (4R)-2,2-dimethyl-1,3-dioxolane-4-carbaldehyde -> (2S)-[(4R)-2,2-dimethyl-1,3-dioxolan-4-yl](hydroxy)ethanenitrile + (2R)-[(4R)-2,2-dimethyl-1,3-dioxolan-4-yl](hydroxy)ethanenitrile (product: the natural substrate benzaldehyde is stereoselectively converted to (R)-mandelonitrile. The non-natural substrate (4R)-2,2-dimethyl-1,3-dioxolane-4-carbaldehyde is converted to 47.1% (2S)-[(4R)-2,2-dimethyl-1,3-dioxolan-4-yl](hydroxy)ethanenitrile and 52.9% (2R)-[(4R)-2,2-dimethyl-1,3-dioxolan-4-yl](hydroxy)ethanenitrile) [Bianchi 2001]; cyanide + (4R,5S)-2,2,5-trimethyl-1,3-dioxolane-4-carbaldehyde -> (2S)-hydroxy-[(4S,5S)-2,2,5-trimethyl-1,3-dioxolan-4-yl]ethanenitrile + (2R)-hydroxy-[(4S,5S)-2,2,5-trimethyl-1,3-dioxolan-4-yl]ethanenitrile (product: the natural substrate benzaldehyde is stereoselectively converted to (R)-mandelonitrile. The non-natural substrate (4R,5S)-2,2,5-trimethyl-1,3-dioxolane-4-carbaldehyde is converted to 34.2% (2S)-hydroxy[(4S,5S)-2,2,5-trimethyl-1,3-dioxolan-4-yl]ethanenitrile and 65.8% (2R)-hydroxy[(4S,5S)-2,2,5-trimethyl-1,3-dioxolan-4-yl]ethanenitrile) [Bianchi 2001]; cyanide + (4R,5S)-2,2-dimethyl-5-phenyl-1,3-dioxolane-4-carbaldehyde -> (2S)-[(4S,5S)-2,2-dimethyl-5-phenyl-1,3-dioxolan-4-yl](hydroxy)ethanenitrile + (2R)-[(4S,5S)-2,2-dimethyl-5-phenyl-1,3-dioxolan-4-yl](hydroxy)ethanenitrile (product: the natural substrate benzaldehyde is stereoselectively converted to (R)-mandelonitrile. The non-natural substrate (4R,5S)-2,2-dimethyl-5-phenyl-1,3-dioxolane-4-carbaldehyde is converted to 48.2% (2S)-[(4S,5S)-2,2-dimethyl-5-phenyl-1,3-dioxolan-4-yl](hydroxy)ethanenitrile and 51.8% (2R)-[(4S,5S)-2,2-dimethyl-5-phenyl-1,3-dioxolan-4-yl](hydroxy)ethanenitrile) [Bianchi 2001]
Substrates and products in Prunus dulcis: cyanide + (4S)-2,2-dimethyl-1,3-dioxolane-4-carbaldehyde -> (2S)-[(4S)-2,2-dimethyl-1,3-dioxolan-4-yl](hydroxy)ethanenitrile + (2R)-[(4S)-2,2-dimethyl-1,3-dioxolan-4-yl](hydroxy)ethanenitrile (product: the natural substrate benzaldehyde is stereoselectively converted to (R)-mandelonitrile. The non-natural substrate (4S)-2,2-dimethyl-1,3-dioxolane-4-carbaldehyde is converted to 66.4% (2S)-[(4S)-2,2-dimethyl-1,3-dioxolan-4-yl](hydroxy)ethanenitrile and 33.6% (2R)-[(4S)-2,2-dimethyl-1,3-dioxolan-4-yl](hydroxy)ethanenitrile) [Bianchi 2001]; cyanide + (4S,5R)-2,2,5-trimethyl-1,3-dioxolane-4-carbaldehyde -> (2S)-hydroxy-[(4R,5R)-2,2,5-trimethyl-1,3-dioxolan-4-yl]ethanenitrile + (2R)-hydroxy-[(4R,5R)-2,2,5-trimethyl-1,3-dioxolan-4-yl]ethanenitrile (product: the natural substrate benzaldehyde is stereoselectively converted to (R)-mandelonitrile. The non-natural substrate (4S,5R)-2,2,5-trimethyl-1,3-dioxolane-4-carbaldehyde is converted to 52.6% (2S)-hydroxy[(4R,5R)-2,2,5-trimethyl-1,3-dioxolan-4-yl]ethanenitrile and 47.4% (2R)-hydroxy[(4R,5R)-2,2,5-trimethyl-1,3-dioxolan-4-yl]ethanenitrile) [Bianchi 2001]; cyanide + (4S,5R)-2,2-dimethyl-5-phenyl-1,3-dioxolane-4-carbaldehyde -> (2S)-[(4R,5R)-2,2-dimethyl-5-phenyl-1,3-dioxolan-4-yl](hydroxy)ethanenitrile + (2R)-[(4R,5R)-2,2-dimethyl-5-phenyl-1,3-dioxolan-4-yl](hydroxy)ethanenitrile (product: the natural substrate benzaldehyde is stereoselectively converted to (R)-mandelonitrile. The non-natural substrate (4S,5R)-2,2-dimethyl-5-phenyl-1,3-dioxolane-4-carbaldehyde is converted to 49.3% (2S)-[(4R,5R)-2,2-dimethyl-5-phenyl-1,3-dioxolan-4-yl](hydroxy)ethanenitrile and 50.7% (2R)-[(4R,5R)-2,2-dimethyl-5-phenyl-1,3-dioxolan-4-yl](hydroxy)ethanenitrile) [Bianchi 2001]; cyanide + 1,4-dioxaspiro[4.5]decane-2-carbaldehyde -> (S)-2-hydroxy-2-((R)-1,4-dioxaspiro[4.5]decan-2-yl)acetonitrile + (R)-2-hydroxy-2-((R)-1,4-dioxaspiro[4.5]decan-2-yl)acetonitrile + (S)-2-hydroxy-2-((S)-1,4-dioxaspiro[4.5]decan-2-yl)acetonitrile + (R)-2-hydroxy-2-((S)-1,4-dioxaspiro[4.5]decan-2-yl)acetonitrile (product: the natural substrate benzaldehyde is stereoselectively converted to (R)-mandelonitrile. The non-natural substrate 1,4-dioxaspiro[4.5]decane-2-carbaldehyde is converted to 21.8% (2S)-(2R)-1,4-dioxaspiro[4.5]dec-2-yl(hydroxy)ethanenitrile, 28.3% (2R)-(2R)-1,4-dioxaspiro[4.5]dec-2-yl(hydroxy)ethanenitrile, 30.3% (2S)-(2S)-1,4-dioxaspiro[4.5]dec-2-yl(hydroxy)ethanenitrile and 19.6% (2R)-(2S)-1,4-dioxaspiro[4.5]dec-2-yl(hydroxy)ethanenitrile) [Bianchi 2001]
Substrates and products in Prunus dulcis: cyanide + tetrahydro-2H-pyran-2-carbaldehyde -> (2S)-hydroxy-[(2R)-tetrahydro-2H-pyran-2-yl]ethanenitrile + (2R)-hydroxy-[(2R)-tetrahydro-2H-pyran-2-yl]ethanenitrile + (2S)-hydroxy-[(2S)-tetrahydro-2H-pyran-2-yl]ethanenitrile + (2R)-hydroxy-[(2S)-tetrahydro-2H-pyran-2-yl]ethanenitrile (product: the natural substrate benzaldehyde is stereoselectively converted to (R)-mandelonitrile. The non-natural substrate tetrahydro-2H-pyran-2-carbaldehyde is converted to 47.6% (2S)-hydroxy[(2R)-tetrahydro-2H-pyran-2-yl]ethanenitrile, 4.6% (2R)-hydroxy[(2R)-tetrahydro-2H-pyran-2-yl]ethanenitrile, 42.6% (2S)-hydroxy[(2S)-tetrahydro-2H-pyran-2-yl]ethanenitrile and 5.2% (2R)-hydroxy[(2S)-tetrahydro-2H-pyran-2-yl]ethanenitrile) [Bianchi 2001]; cyanide + tetrahydrofuran-2-carbaldehyde -> (2S)-hydroxy-[(2R)-tetrahydrofuran-2-yl]ethanenitrile + (2R)-hydroxy-[(2R)-tetrahydrofuran-2-yl]ethanenitrile + (2S)-hydroxy-[(2S)-tetrahydrofuran-2-yl]ethanenitrile + (2R)-hydroxy-[(2S)-tetrahydrofuran-2-yl]ethanenitrile (product: the natural substrate benzaldehyde is stereoselectively converted to (R)-mandelonitrile. The non-natural substrate tetrahydrofuran-2-carbaldehyde is converted to 33.7% (2S)-hydroxy[(2R)-tetrahydrofuran-2-yl]ethanenitrile, 16.2% (2R)-hydroxy[(2R)-tetrahydrofuran-2-yl]ethanenitrile, 35.6% (2S)-hydroxy[(2S)-tetrahydrofuran-2-yl]ethanenitrile and 14.5% (2R)-hydroxy[(2S)-tetrahydrofuran-2-yl]ethanenitrile) [Bianchi 2001]; cyanide + 2-chlorobenzaldehyde -> (2R)-(2-chlorophenyl)(hydroxy)ethanenitrile (product: 15.8% yield and 66% enantiomeric excess after 2 h) [Weis 2004]; cyanide + benzaldehyde -> (R)-mandelonitrile (product: 90.3% yield and 100% enantiomeric excess after 2 h) [Weis 2004]; HCN + benzaldehyde -> (R)-mandelonitrile (reaction in a two phase solvent system aqueous buffer and ionic liquid. When compared to the use of organic solvents as the nonaqueous phase, the reaction rate is significantly increased whereas the enantioselectivity remains good) [Gaisberger 2004]; HCN + decanal -> (R)-2-hydroxyundecanenitrile (reaction in a two phase solvent system aqueous buffer and ionic liquid. When compared to the use of organic solvents as the nonaqueous phase, the reaction rate is significantly increased whereas the enantioselectivity remains good) [Gaisberger 2004]; HCN + dodecanal -> (R)-2-hydroxytridecanenitrile (reaction in a two phase solvent system aqueous buffer and ionic liquid. When compared to the use of organic solvents as the nonaqueous phase, the reaction rate is significantly increased whereas the enantioselectivity remains good) [Gaisberger 2004]
Substrates and products in Prunus dulcis: HCN + undecanal -> (R)-2-hydroxydodecanenitrile (reaction in a two phase solvent system aqueous buffer and ionic liquid. When compared to the use of organic solvents as the nonaqueous phase, the reaction rate is significantly increased whereas the enantioselectivity remains good) [Gaisberger 2004]; HCN + 2-allylcyclohexanone -> cis-(1R,2S)-1-hydroxy-2-allylcyclohexanecarbonitrile [Kobler 2004]; HCN + 2-allylcyclohexanone -> trans-(1R,2R)-1-hydroxy-2-allylcyclohexanecarbonitrile [Kobler 2004]; HCN + 2-allyloxycyclohexanone -> cis-(1S,2S)-1-hydroxy-2-allyloxycyclohexanecarbonitrile [Kobler 2004]; HCN + 2-allyloxycyclohexanone -> trans-(1S,2R)-1-hydroxy-2-allyloxycyclohexanecarbonitrile [Kobler 2004]; HCN + 2-ethoxycyclohexanone -> cis-(1S,2S)-1-hydroxy-2-ethoxycyclohexanecarbonitrile [Kobler 2004]; HCN + 2-ethoxycyclohexanone -> trans-(1S,2R)-1-hydroxy-2-ethoxycyclohexanecarbonitrile [Kobler 2004]; HCN + 2-ethylcyclohexanone -> cis-(1R,2S)-1-hydroxy-2-ethylcyclohexanecarbonitrile [Kobler 2004]; HCN + 2-ethylcyclohexanone -> trans-(1R,2R)-1-hydroxy-2-methylcyclohexanecarbonitrile [Kobler 2004]; HCN + 2-methoxycyclohexanone -> cis-(1S,2S)-1-hydroxy-2-methoxycyclohexanecarbonitrile [Kobler 2004]; HCN + 2-methoxycyclohexanone -> trans-(1S,2R)-1-hydroxy-2-methoxycyclohexanecarbonitrile [Kobler 2004]; HCN + 2-methylcyclohexanone -> cis-(1R,2S)-1-hydroxy-2-methylcyclohexanecarbonitrile [Kobler 2004]; HCN + 2-methylcyclohexanone -> trans-(1R,2R)-1-hydroxy-2-methylcyclohexanecarbonitrile [Kobler 2004]; HCN + 2-n-propoxycyclohexanone -> cis-(1S,2S)-1-hydroxy-2-n-propoxycyclohexanecarbonitrile [Kobler 2004]; HCN + 2-n-propoxycyclohexanone -> trans-(1S,2R)-1-hydroxy-2-n-propoxycyclohexanecarbonitrile [Kobler 2004]; HCN + 2-n-propylcyclohexanone -> cis-(1R,2S)-1-hydroxy-2-n-propylcyclohexanecarbonitrile [Kobler 2004]; HCN + 2-n-propylcyclohexanone -> trans-(1R,2R)-1-hydroxy-2-n-propylcyclohexanecarbonitrile [Kobler 2004]; HCN + 3-methoxycyclohexanone -> cis-(1R,3S)-1-hydroxy-3-methoxycyclohexanecarbonitrile [Kobler 2004]; HCN + 3-methoxycyclohexanone -> trans-(1R,3R)-1-hydroxy-3-methoxycyclohexanecarbonitrile [Kobler 2004]; HCN + 3-methylcyclohexanone -> cis-(1R,3S)-1-hydroxy-3-methylcyclohexanecarbonitrile [Kobler 2004]; HCN + 3-methylcyclohexanone -> trans-(1R,3R)-1-hydroxy-3-methylcyclohexanecarbonitrile [Kobler 2004]; HCN + 3-trifluoromethylcyclohexanone -> cis-(1R,3S)-1-hydroxy-3-trifluoromethylcyclohexanecarbonitrile [Kobler 2004]
Substrates and products in Prunus dulcis: HCN + 3-trifluoromethylcyclohexanone -> trans-(1R,3R)-1-hydroxy-3-trifluoromethylcyclohexanecarbonitrile [Kobler 2004]; HCN + iso-propoxycyclohexanone -> cis-(1S,2S)-1-hydroxy-2-iso-propoxycyclohexanecarbonitrile [Kobler 2004]; HCN + iso-propoxycyclohexanone -> trans-(1S,2R)-1-hydroxy-2-iso-propoxycyclohexanecarbonitrile [Kobler 2004]; cyanide + 2-chlorobenzaldehyde <=> (R)-2-chloromandelonitrile [Liu 2008, Zheng 2017]; cyanide + 3-hydroxy-2,2-dimethylpropanal -> (2R)-2,5-dihydroxy-3,3-dimethylpentanenitrile (i.e. hydroxypivaldehyde; product: best enantiomeric excess is obtained at pH 2.5) [Pscheidt 2008]; cyanide + benzaldehyde <=> (R)-mandelonitrile (the formation of (R)-mandelonitrile from benzaldehyde and cyanide catalyzed by Prunus amygdalus hydroxynitrile lyase is chosen as a model reaction for the development and validation of a process model for production of (R)-cyanohydrins in an aqueous-organic biphasic-stirred tank reactor with an unknown interfacial area operated in batch mode. At 5°C and pH 5.5 the nonenzymatic reaction towards rac-mandelonitrile is largely suppressed) [Willeman 2002]; cyanide + 3-tetrahydrothiophenone -> (S)-3-hydroxytetrahydrothiophene-3-carbonitrile (the enzyme, that shows (R)-stereospecificity for its natural substrate shows S-stereselectivity with the heterocyclic ketone as substrate) [Fechter 2007]; cyanide + (benzyloxy)acetaldehyde -> (2R)-3-(benzyloxy)-2-hydroxypropanenitrile + (2S)-3-(benzyloxy)-2-hydroxypropanenitrile (product: 43.9% (2S)-3-(benzyloxy)-2-hydroxypropanenitrile and 53.1% (2S)-3-(benzyloxy)-2-hydroxypropanenitrile) [Roda 1999]; cyanide + 2-(benzyloxy)-3-phenylpropanal -> (2S,3S)-3-(benzyloxy)-2-hydroxy-4-phenylbutanenitrile + (2R,3S)-3-(benzyloxy)-2-hydroxy-4-phenylbutanenitrile + (2S,3R)-3-(benzyloxy)-2-hydroxy-4-phenylbutanenitrile + (2R,3R)-3-(benzyloxy)-2-hydroxy-4-phenylbutanenitrile (product: 26.9% (2S,3S)-3-(benzyloxy)-2-hydroxy-4-phenylbutanenitrile, 23.4% (2R,3S)-3-(benzyloxy)-2-hydroxy-4-phenylbutanenitrile, 29.2% (2S,3R)-3-(benzyloxy)-2-hydroxy-4-phenylbutanenitrile and 20.6% (2R,3R)-3-(benzyloxy)-2-hydroxy-4-phenylbutanenitrile) [Roda 1999]; cyanide + 2-(benzyloxy)propanal -> (2S,3S)-3-(benzyloxy)-2-hydroxybutanenitrile + (2S,3S)-3-(benzyloxy)-2-hydroxybutanenitrile + (2S,3S)-3-(benzyloxy)-2-hydroxybutanenitrile + (2S,3S)-3-(benzyloxy)-2-hydroxybutanenitrile (product: 45.4% (2S,3S)-3-(benzyloxy)-2-hydroxybutanenitrile, 8.1% (2S,3S)-3-(benzyloxy)-2-hydroxybutanenitrile, 33.3% (2S,3S)-3-(benzyloxy)-2-hydroxybutanenitrile and 13.3% (2S,3S)-3-(benzyloxy)-2-hydroxybutanenitrile) [Roda 1999]
Substrates and products in Prunus dulcis: cyanide + 2-(naphthalen-2-yl)propanal -> (2S,3S)-2-hydroxy-3-(naphthalen-2-yl)butanenitrile + (2S,3R)-2-hydroxy-3-(naphthalen-2-yl)butanenitrile + (2R,3S)-2-hydroxy-3-(naphthalen-2-yl)butanenitrile + (2R,3R)-2-hydroxy-3-(naphthalen-2-yl)butanenitrile (product: 30.4% (2S,3S)-2-hydroxy-3-(naphthalen-2-yl)butanenitrile, 24.0% (2S,3R)-2-hydroxy-3-(naphthalen-2-yl)butanenitrile, 20.0% (2R,3S)-2-hydroxy-3-(naphthalen-2-yl)butanenitrile and 25.6% (2R,3R)-2-hydroxy-3-(naphthalen-2-yl)butanenitrile) [Roda 1999]; cyanide + 2-methoxy-3-phenylpropanal -> (2S,3S)-2-hydroxy-3-methoxy-4-phenylbutanenitrile + (2R,3S)-2-hydroxy-3-methoxy-4-phenylbutanenitrile + (2S,3R)-2-hydroxy-3-methoxy-4-phenylbutanenitrile + (2R,3R)-2-hydroxy-3-methoxy-4-phenylbutanenitrile (product: 43.1% (2S,3S)-2-hydroxy-3-methoxy-4-phenylbutanenitrile, 8.4 (2R,3S)-2-hydroxy-3-methoxy-4-phenylbutanenitrile, 40.1% (2S,3R)-2-hydroxy-3-methoxy-4-phenylbutanenitrile and 8.4% (2R,3R)-2-hydroxy-3-methoxy-4-phenylbutanenitrile) [Roda 1999]; cyanide + 2-phenylpropanal -> (2R,3S)-2-hydroxy-3-phenylbutanenitrile + (2S,3R)-2-hydroxy-3-phenylbutanenitrile + (2R,3R)-2-hydroxy-3-phenylbutanenitrile (product: 3.0% (2S,3S)-2-hydroxy-3-phenylbutanenitrile, 51.8% (2R,3S)-2-hydroxy-3-phenylbutanenitrile, 27.6% (2S,3R)-2-hydroxy-3-phenylbutanenitrile and + 17.6% (2R,3R)-2-hydroxy-3-phenylbutanenitrile) [Roda 1999]; cyanide + 3,4-dihydro-1H-isochromene-3-carbaldehyde -> (S)-2-hydroxy-2-((S)-isochroman-3-yl)acetonitrile + (S)-2-hydroxy-2-((R)-isochroman-3-yl)acetonitrile + (R)-2-hydroxy-2-((S)-isochroman-3-yl)acetonitrile + (R)-2-hydroxy-2-((R)-isochroman-3-yl)acetonitrile (product: 28.6% (2S)-(3S)-3,4-dihydro-1H-isochromen-3-yl(hydroxy)ethanenitrile, 21.5% (2R)-(3S)-3,4-dihydro-1H-isochromen-3-yl(hydroxy)ethanenitrile, 28.7% (2S)-(3R)-3,4-dihydro-1H-isochromen-3-yl(hydroxy)ethanenitrile and 21.1% (2R)-(3R)-3,4-dihydro-1H-isochromen-3-yl(hydroxy)ethanenitrile) [Roda 1999]; cyanide + 3-methoxy-3-phenylpropanal -> (2S,4S)-2-hydroxy-4-methoxy-4-phenylbutanenitrile + (2R,4S)-2-hydroxy-4-methoxy-4-phenylbutanenitrile + (2S,4R)-2-hydroxy-4-methoxy-4-phenylbutanenitrile + (2R,4R)-2-hydroxy-4-methoxy-4-phenylbutanenitrile (product: 6.5% (2S,4S)-2-hydroxy-4-methoxy-4-phenylbutanenitrile, 45.2% (2R,4S)-2-hydroxy-4-methoxy-4-phenylbutanenitrile, 14.0% (2S,4R)-2-hydroxy-4-methoxy-4-phenylbutanenitrile, 34.3% (2R,4R)-2-hydroxy-4-methoxy-4-phenylbutanenitrile) [Roda 1999]; cyanide + 3-phenoxypropanal -> (2R)-2-hydroxy-5-phenylpentanenitrile (product: 74.3% (2R)-2-hydroxy-5-phenylpentanenitrile and 25.7% (2S)-2-hydroxy-5-phenylpentanenitrile) [Roda 1999]
Substrates and products in Prunus dulcis: cyanide + 4-phenylbutanal -> (2R)-2-hydroxy-5-phenylpentanenitrile (product: 88.9% (2R)-2-hydroxy-5-phenylpentanenitrile and 11.1% (2S)-2-hydroxy-5-phenylpentanenitrile) [Roda 1999]; cyanide + naphthalen-2-ylacetaldehyde -> (2R)-2-hydroxy-3-(naphthalen-2-yl)propanenitrile (product: 3.5% (2S)-2-hydroxy-3-(naphthalen-2-yl)propanenitrile and 96.5% (2R)-2-hydroxy-3-(naphthalen-2-yl)propanenitrile) [Roda 1999]; cyanide + naphthalen-2-ylacetaldehyde -> (2R)-2-hydroxy-3-(naphthalen-2-yl)propanenitrile + (2S)-2-hydroxy-3-(naphthalen-2-yl)propanenitrile (product: 33.2% (2R)-2-hydroxy-3-(naphthalen-2-yl)propanenitrile and 66.8% (2S)-2-hydroxy-3-(naphthalen-2-yl)propanenitrile) [Roda 1999]; cyanide + naphthalene-2-carbaldehyde -> (2R)-hydroxy(naphthalen-2-yl)ethanenitrile (product: 97.6% (2R)-hydroxy(naphthalen-2-yl)ethanenitrile and 2.4% (2S)-hydroxy(naphthalen-2-yl)ethanenitrile) [Roda 1999]; cyanide + phenylacetaldehyde -> (2R)-2-hydroxy-3-phenylpropanenitrile (product: 96.3% (2R)-2-hydroxy-3-phenylpropanenitrile and 3.7% (2S)-2-hydroxy-3-phenylpropanenitrile) [Roda 1999]; naphthyl and alkoxy substituents in the alpha- and also in the beta-position to the aldehyde group significantly influence the stereochemical outcome of the oxynitrilase-catalyzed transformation. No activity with methoxy(phenyl)acetaldehyde [Roda 1999]; 2-chlorobenzaldehyde + HCN -> (R)-2-chloromandelonitrile (product: after 96 h, 100% yield, 21% enantiomeric excess) [Yildirim 2014a]; 3,4-dihydroxybenzaldehyde + HCN -> (R)-3,4-dihydroxymandelonitrile (product: after 96 h, 100% yield, 99% enantiomeric excess) [Yildirim 2014a]; 3-phenylpropionaldehyde + HCN -> (R)-2-hydroxy-4-phenylbutyronitrile (product: after 96 h, 83% yield, 91% enantiomeric excess) [Yildirim 2014a]; 4-bromobenzaldehyde + HCN -> (R)-4-bromomandelonitrile (product: after 96 h, 100% yield, 99% enantiomeric excess) [Yildirim 2014a]; 4-fluorobenzaldehyde + HCN -> (R)-4-fluoromandelonitrile (product: after 96 h, 100% yield, 72% enantiomeric excess) [Yildirim 2014a]; 4-nitrobenzaldehyde + HCN -> (R)-4-nitromandelonitrile (product: after 96 h, 100% yield, 14% enantiomeric excess) [Yildirim 2014a]; benzaldehyde + HCN -> (R)-mandelonitrile (product: after 96 h, 100% yield, 99% enantiomeric excess) [Yildirim 2014a]; (R)-mandelonitrile <=> cyanide + benzaldehyde [Zheng 2017]; cyanide + (R)-4-methylsulfanylbenzaldehyde -> (R)-4-methylsulfanyl-mandelonitrile [Zheng 2017]; cyanide + 2,3,4a,8a-tetrahydro-1,4-benzodioxine-6-carbaldehyde -> (2R)-hydroxy(2,3,4a,8a-tetrahydro-1,4-benzodioxin-6-yl)acetonitrile (isoenzyme HNL5) [Zheng 2017]
Substrates and products in Prunus dulcis: cyanide + 2-methoxybenzaldehyde <=> (R)-2-methoxymandelonitrile [Zheng 2017]; cyanide + 3-chlorobenzaldehyde <=> (R)-3-chloromandelonitrile [Zheng 2017]; cyanide + 3-methoxybenzaldehyde <=> (R)-3-methoxymandelonitrile [Zheng 2017]; cyanide + 3-phenoxybenzaldehyde <=> (R)-3-phenoxymandelonitrile [Zheng 2017]; cyanide + 3-phenylpropanal -> (R)-2-hydroxy-4-phenylbutyronitrile (isoenzyme HNL5) [Zheng 2017]; cyanide + 4-fluorobenzaldehyde <=> (R)-4-fluoromandelonitrile [Zheng 2017]; cyanide + 4-methoxybenzaldehyde <=> (R)-4-methoxymandelonitrile [Zheng 2017]; cyanide + 4-methylbenzaldehyde <=> (R)-4-methylmandelonitrile [Zheng 2017]; cyanide + benzaldehyde <=> (R)-mandelonitrile [Zheng 2017]; cyanide + furan-2-carbaldehyde -> (2R)-(furan-2-yl)(hydroxy)acetonitrile (isoenzyme HNL5) [Zheng 2017]; cyanide + naphthalene-1-carbaldehyde -> (2R)-hydroxy(naphthalen-1-yl)acetonitrile (isoenzyme HNL5) [Zheng 2017]; cyanide + naphthalene-2-carbaldehyde -> (2R)-hydroxy(naphthalen-2-yl)acetonitrile (isoenzyme HNL5) [Zheng 2017]; cyanide + phenylacetaldehyde -> (2R)-2-hydroxy-3-phenylpropanenitrile (isoenzyme HNL5) [Zheng 2017]; cyanide + pyridine-3-carbaldehyde -> (2R)-hydroxy(pyridin-3-yl)acetonitrile (isoenzyme HNL5) [Zheng 2017]; cyanide + thiophene-2-carbaldehyde -> (2R)-hydroxy(thiophen-2-yl)acetonitrile (isoenzyme HNL5) [Zheng 2017]; cyanide + 4-bromoacetophenone <=> 4-bromo-2-hydroxyphenylpropionitrile ((R)-cyanohydrin is formed with 5% yield and 99% enantiomeric excess, after 96 h at pH 4.0 and 5°C, cross-linked enzyme aggregate of Prunus dulcis hydroxynitrile lyase) [Alagoez 2015]; cyanide + 4-chloroacetophenone <=> 4-chloro-2-hydroxyphenylpropionitrile ((R)-cyanohydrin is formed with 11% yield and 95% enantiomeric excess, after 96 h at pH 4.0 and 5°C, cross-linked enzyme aggregate of Prunus dulcis hydroxynitrile lyase) [Alagoez 2015]; cyanide + 4-fluoroacetophenone <=> 4-fluoro-2-hydroxyphenylpropionitrile ((R)-cyanohydrin is formed with 20% yield and 84% enantiomeric excess, after 96 h at pH 4.0 and 5°C, cross-linked enzyme aggregate of Prunus dulcis hydroxynitrile lyase) [Alagoez 2015]; cyanide + 4-hydroxybenzaldehyde <=> (R)-4-hydroxymandelonitrile ((R)-cyanohydrin is formed with 2% yield and 25% enantiomeric excess, after 96 h at pH 4.0 and 5°C, cross-linked enzyme aggregate of Prunus dulcis hydroxynitrile lyase) [Alagoez 2015]; cyanide + 4-iodoacetophenone <=> 4-iodo-2-hydroxyphenylpropionitrile ((R)-cyanohydrin is formed with 3% yield and 24% enantiomeric excess, after 96 h at pH 4.0 and 5°C, cross-linked enzyme aggregate of Prunus dulcis hydroxynitrile lyase) [Alagoez 2015]
Substrates and products in Prunus dulcis: cyanide + 4-methoxybenzaldehyde <=> (2R)-(4-methoxyphenyl)(hydroxy)ethanenitrile ((R)-cyanohydrin is formed with 95% yield and 95% enantiomeric excess, after 96 h at pH 4.0 and 5°C, cross-linked enzyme aggregate of Prunus dulcis hydroxynitrile lyase) [Alagoez 2015]; cyanide + 4-methyl benzaldehyde <=> (2R)-(4-methylphenyl)(hydroxy)ethanenitrile ((R)-cyanohydrin is formed with 85% yield and 79% enantiomeric excess, after 96 h at pH 4.0 and 5°C, cross-linked enzyme aggregate of Prunus dulcis hydroxynitrile lyase) [Alagoez 2015]; cyanide + acetophenone <=> (2R)-hydroxyphenylpropionitrile ((R)-cyanohydrin is formed with 1% yield and 99% enantiomeric excess, after 96 h at pH 4.0 and 5°C, cross-linked enzyme aggregate of Prunus dulcis hydroxynitrile lyase) [Alagoez 2015]; cyanide + benzaldehyde <=> (R)-mandelonitrile (cross-linked enzyme aggregate of Prunus dulcis hydroxynitrile lyase achieve the synthesis of (R)-mandelonitrile, (R)-cyanohydrin is formed with 93% yield and 99% enantiopurity) [Alagoez 2015]; cyanide + 2-chlorobenzaldehyde -> (R)-2-chloromandelonitrile (synthesis of (R)-2-chloromandelonitrile with a yield of 100% and an enantiomeric excess of 21%) [Yildirim 2014b]; cyanide + 3,4-dihydroxybenzaldehyde -> (R)-3,4-dihydroxymandelonitrile (synthesis of (R)-3,4-dihydroxymandelonitrile with a yield of 100% and an enantiomeric excess of 99%) [Yildirim 2014b]; cyanide + 3-phenylpropionaldehyde -> (R)-2-hydroxy-4-phenyl butyronitrile (synthesis of (R)-2-hydroxy-4-phenyl butyronitrile with a yield of 83% and an enantiomeric excess of 91%) [Yildirim 2014b]; cyanide + 4-bromobenzaldehyde -> (R)-4-bromomandelonitrile (synthesis of (R)-4-bromomandelonitrile with a yield pf 100% and an enantiomeric excess value of 99%) [Yildirim 2014b]; cyanide + 4-fluorobenzaldehyde -> (R)-4-fluoromandelonitrile (synthesis of (R)-4-fluoromandelonitrile with a yield of 100% and an enantiomeric excess value of 72%) [Yildirim 2014b]; cyanide + 4-nitrobenzaldehyde -> (R)-4-nitromandelonitrile (synthesis of (R)-4-nitromandelonitrile with a yield of 100% and an enantiomeric excess value of 14%) [Yildirim 2014b]; cyanide + benzaldehyde -> (R)-mandelonitrile (synthesis of (R)-mandelonitrile with a yield of 100% and an enantiomeric excess of 99%) [Yildirim 2014b]
Cofactors in Prunus dulcis: FAD (a flavoprotein) [Wajant 1995]; FAD (absolute requirement of oxidized FAD as cofactor. Enzyme activity requires the FAD cofactor to be bound in its oxidized form. The observed inactivation upon cofactor reduction is largely caused by the reversal of the electrostatic potential within the active site) [Dreveny 2002]; FAD (FAD-dependent enzyme, the FAD cofactor is deeply buried within the molecule and is completely isolated from bulk solvent) [Dreveny 2001]; FAD (there is no evidence that the flavin cofactor directly participates in the reaction) [Dreveny 2009]; FAD (benzyl alcohol is bound too far away from the FAD cofactor in order to be oxidized) [Pavkov-Keller 2016]; FAD (thee structure of PaHNL5 in complex with benzyl alcohol shows that this compound binds too far away from the FAD cofactor in order to directly participate in the redox mechanism proposed for aryl-alcohol oxidases) [Pavkov-Keller 2016]
Activators (+) in Prunus dulcis: reaction in a two phase solvent system aqueous buffer and ionic liquid. When compared to the use of organic solvents as the nonaqueous phase, the reaction rate is significantly increased whereas the enantioselectivity remained good [Gaisberger 2004]
Inhibitors (-) in Prunus dulcis: AgNO3 (0.2 mM, 85% inhibition) [Wajant 1995]; diethyl dicarbonate (0.5 mM, 50% inhibition. 2 mM, 79% inhibition) [Wajant 1995]; diisopropyl fluorophosphate (2 mM, 80% inhibition) [Wajant 1995]; iodoacetamide (2 mM, 70% inhibition) [Wajant 1995]; phenylmethylsulfonyl fluoride (2 mM, 50% inhibition) [Wajant 1995]
KM in Prunus dulcis: estimation of kinetic parameters by progress curve analysis [Willeman 2000]; 1.09 mM for (R)-4-methylsulfanylbenzaldehyde (pH 4.2, 25°C, isoenzyme HNL2) [Zheng 2017]; 1.16 mM for (R)-mandelonitrile (pH 4.2, 25°C, isoenzyme HNL1) [Zheng 2017]; 1.47 mM for (R)-mandelonitrile (pH 4.2, 25°C, isoenzyme HNL2) [Zheng 2017]; 1.54 mM for (R)-4-methylsulfanylbenzaldehyde (pH 4.2, 25°C, isoenzyme HNL4) [Zheng 2017]; 1.91 mM for (R)-mandelonitrile (pH 4.2, 25°C, isoenzyme HNL4) [Zheng 2017]; 2.29 mM for (R)-4-methylsulfanylbenzaldehyde (pH 4.2, 25°C, isoenzyme HNL1) [Zheng 2017]; 2.97 mM for (R)-4-methylsulfanylbenzaldehyde (pH 4.2, 25°C, isoenzyme HNL5) [Zheng 2017]; 6.36 mM for (R)-mandelonitrile (pH 4.2, 25°C, isoenzyme HNL5) [Zheng 2017]
kcat in Prunus dulcis: estimation of kinetic parameters by progress curve analysis [Willeman 2000]; 26.3 s-1 for (R)-4-methylsulfanylbenzaldehyde (pH 4.2, 25°C, isoenzyme HNL4) [Zheng 2017]; 40.3 s-1 for (R)-4-methylsulfanylbenzaldehyde (pH 4.2, 25°C, isoenzyme HNL2) [Zheng 2017]; 139 s-1 for (R)-4-methylsulfanylbenzaldehyde (pH 4.2, 25°C, isoenzyme HNL1) [Zheng 2017]; 142 s-1 for (R)-4-methylsulfanylbenzaldehyde (pH 4.2, 25°C, isoenzyme HNL5) [Zheng 2017]; 240 s-1 for (R)-mandelonitrile (pH 4.2, 25°C, isoenzyme HNL1) [Zheng 2017]; 380 s-1 for (R)-mandelonitrile (pH 4.2, 25°C, isoenzyme HNL2) [Zheng 2017]; 817 s-1 for (R)-mandelonitrile (pH 4.2, 25°C, isoenzyme HNL5) [Zheng 2017]; 818 s-1 for (R)-mandelonitrile (pH 4.2, 25°C, isoenzyme HNL4) [Zheng 2017]
kcat/KM in Prunus dulcis: 17 mM-1 s-1 for (R)-4-methylsulfanylbenzaldehyde (pH 4.2, 25°C, isoenzyme HNL4) [Zheng 2017]; 37 mM-1 s-1 for (R)-4-methylsulfanylbenzaldehyde (pH 4.2, 25°C, isoenzyme HNL2) [Zheng 2017]; 48 mM-1 s-1 for (R)-4-methylsulfanylbenzaldehyde (pH 4.2, 25°C, isoenzyme HNL5) [Zheng 2017]; 61 mM-1 s-1 for (R)-4-methylsulfanylbenzaldehyde (pH 4.2, 25°C, isoenzyme HNL1) [Zheng 2017]; 128 mM-1 s-1 for (R)-mandelonitrile (pH 4.2, 25°C, isoenzyme HNL5) [Zheng 2017]; 207 mM-1 s-1 for (R)-mandelonitrile (pH 4.2, 25°C, isoenzyme HNL1) [Zheng 2017]; 258 mM-1 s-1 for (R)-mandelonitrile (pH 4.2, 25°C, isoenzyme HNL2) [Zheng 2017]; 428 mM-1 s-1 for (R)-mandelonitrile (pH 4.2, 25°C, isoenzyme HNL4) [Zheng 2017]
Function in Prunus dulcis: metabolism (the enzyme is involved in a process called cyanogenesis. They possess an important biological role in plant defense against herbivoral and fungal attack due to the bitter taste and the release of toxic hydrogen cyanide upon tissue disruption) [Pavkov-Keller 2016]; physiological function (the enzyme is involved in aprocess called cyanogenesis. They possess an important biological role in plant defense against herbivoral and fungal attack due to the bitter taste and the release of toxic hydrogen cyanide upon tissue disruption) [Pavkov-Keller 2016]
Source tissue in Prunus dulcis: seed [de Gonzalo 2002, Weis 2004, Yildirim 2014a, Yildirim 2014b]; flower (temporal and spatial expression patterns in flowers and mature seeds. Highest expression levels are detected during floral development. High level of expression in parenchymal cells, both in petals and in the style of the carpe) [Suelves 1998]; fruit [Suelves 1998]; seed (temporal and spatial expression patterns in flowers and mature seeds) [Suelves 1998]
Post-translational modification in Prunus dulcis: glycoprotein [Pavkov-Keller 2016]; glycoprotein (the mass difference between the glycosylated and deglycosylated form of the recombinant protein expressed in Aspergillus niger averages to 25 kDa, which indicates that more than one sugar unit is attached to the glycosylated Asn residues) [Pavkov-Keller 2016]

References:
[Wajant 1995] Wajant, H.; Foerster, S.; Selmar, D.; Effenberger, F.; Pfizenmaier, K. Purification and characterization of a novel (R)-mandelonitrile lyase from the fern Phlebodium aureum (1995), Plant Physiol., 109, 1231-1238.
[Lauble 1994] Lauble, H.; Mueller, K.; Schindellin, H.; Foerster, S.; Effenberger, F. Crystallization and preliminary X-ray diffraction studies of mandelonitrile lyase from almonds (1994), Proteins Struct. Funct. Genet., 19, 343-347.
[Willeman 2000] Willeman, W.F.; Hanefeld, U.; Straathof, A.J.J.; Heijnen, J.J. Estimation of kinetic parameters by progress curve analysis for the synthesis of (R)-mandelonitrile by Prunus amygdalus hydroxynitrile lyase (2000), Enzyme Microb. Technol., 27, 423-433.
[de Gonzalo 2002] de Gonzalo, G.; Brieva, R.; Gotor, V. (R)-Oxynitrilase-catalyzed transformation of omega-hydroxyalkanals (2002), J. Mol. Catal. B, 19-20, 223-230.
[Dreveny 2002] Dreveny, I.; Kratky, C.; Gruber, K. The active site of hydroxynitrile lyase from Prunus amygdalus: modeling studies provide new insights into the mechanism of cyanogenesis (2002), Protein Sci., 11, 292-300.
[Dreveny 2001] Dreveny, I.; Gruber, K.; Glieder, A.; Thompson, A.; Kratky, C. The hydroxynitrile L-lyase from almond: A lyase that looks like an oxidoreductase (2001), Structure, 9, 803-815.
[Bianchi 2001] Bianchi, P.; Roda, G.; Riva, S.; Danieli, B.; Zabelinskaja-Mackova, A.; Griengl, H. On the selectivity of oxynitrilases towards alpha-oxygenated aldehydes (2001), Tetrahedron, 57, 2213-2220.
[Weis 2004] Weis, R.; Poechlauer, P.; Bona, R.; Skranc, W.; Luiten, R.; Wubbolts, M.; Schwab, H.; Glieder, A. Biocatalytic conversion of unnatural substrates by recombinant almond R-HNL isoenzyme 5 (2004), J. Mol. Catal. B, 29, 211-218.
[van Langen 2005] van Langen, L.M.; Selassa, R.P.; van Rantwijk, F.; Sheldon, R.A. Cross-linked aggregates of (R)-oxynitrilase: a stable, recyclable biocatalyst for enantioselective hydrocyanation (2005), Org. Lett., 7, 327-329.
[Gaisberger 2004] Gaisberger, R.P.; Fechter, M.H.; Griengl, H. The first hydroxynitrile lyase catalysed cyanohydrin formation in ionic liquids (2004), Tetrahedron, 15, 2959-2963.
[Kobler 2004] Kobler, C.; Bohrer, A.; Effenberger, F. Hydroxynitrile lyase-catalyzed addition of HCN to 2- and 3-substituted cyclohexanones (2004), Tetrahedron, 60, 10397-10410.
[Liu 2008] Liu, Z.; Pscheidt, B.; Avi, M.; Gaisberger, R.; Hartner, F.S.; Schuster, C.; Skranc, W.; Gruber, K.; Glieder, A. Laboratory evolved biocatalysts for stereoselective syntheses of substituted benzaldehyde cyanohydrins (2008), Chembiochem, 9, 58-61.
[Pscheidt 2008] Pscheidt, B.; Avi, M.; Gaisberger, R.; Hartner, F.S.; Skranc, W.; Glieder, A. Screening hydroxynitrile lyases for (R)-pantolactone synthesis (2008), J. Mol. Catal. B, 52-53, 183-188.
[Dreveny 2009] Dreveny, I.; Andryushkova, A.S.; Glieder, A.; Gruber, K.; Kratky, C. Substrate binding in the FAD-dependent hydroxynitrile lyase from almond provides insight into the mechanism of cyanohydrin formation and explains the absence of dehydrogenation activity (2009), Biochemistry, 48, 3370-3377.
[Willeman 2002] Willeman, W.F.; Gerrits, P.J.; Hanefeld, U.; Brussee, J.; Straathof, A.J.; van der Gen, A.; Heijnen, J.J. Development of a process model to describe the synthesis of (R)-mandelonitrile by Prunus amygdalus hydroxynitrile lyase in an aqueous-organic biphasic reactor (2002), Biotechnol. Bioeng., 77, 239-247.
[Fechter 2007] Fechter, M.H.; Gruber, K.; Avi, M.; Skranc, W.; Schuster, C.; Pöchlauer, P.; Klepp, K.O.; Griengl, H. Stereoselective biocatalytic synthesis of (S)-2-hydroxy-2-methylbutyric acid via substrate engineering by using "thio-disguised" precursors and oxynitrilase catalysis (2007), Chemistry, 13, 3369-3376.
[Suelves 1998] Suelves, M.; Puigdomenech, P. Molecular cloning of the cDNA coding for the (R)-(+)-mandelonitrile lyase of Prunus amygdalus: temporal and spatial expression patterns in flowers and mature seeds (1998), Planta, 206, 388-393.
[Roda 1999] Roda, G.; Riva, S.; Danieli, B. Almond oxynitrilase-catalyzed transformation of aldehydes is strongly influenced by naphthyl and alkoxy substituents (1999), Tetrahedron, 10, 3939-3949.
[Yildirim 2014a] Yildirim, D.; Tuekel, S.S.; Alagoez, D. Crosslinked enzyme aggregates of hydroxynitrile lyase partially purified from Prunus dulcis seeds and its application for the synthesis of enantiopure cyanohydrins (2014), Biotechnol. Prog., 30, 818-827.
[Zheng 2017] Zheng, Y.; Xu, J.; Wang, H.; Lin, G.; Hong, R.; Yu, H. Hydroxynitrile lyase isozymes from Prunus communis identification, characterization and synthetic applications (2017), Adv. Synth. Catal., 359, 1185-1193 .
[Alagoez 2015] Alagoez, D.; Tuekel, S.S.; Yildirim, D. Enantioselective synthesis of various cyanohydrins using covalently immobilized preparations of hydroxynitrile lyase from Prunus dulcis (2015), Appl. Biochem. Biotechnol., 177, 1348-1363 .
[Yildirim 2014b] Yildirim, D.; Tükel, S.S.; Alagöz, D. Crosslinked enzyme aggregates of hydroxynitrile lyase partially purified from Prunus dulcis seeds and its application for the synthesis of enantiopure cyanohydrins (2014), Biotechnol. Prog., 30, 818-827 .
[Pavkov-Keller 2016] Pavkov-Keller, T.; Bakhuis, J.; Steinkellner, G.; Jolink, F.; Keijmel, E.; Birner-Gruenberger, R.; Gruber, K. Structures of almond hydroxynitrile lyase isoenzyme 5 provide a rationale for the lack of oxidoreductase activity in flavin dependent HNLs (2016), J. Biotechnol., 235, 24-31 .